CRKL (Homo sapiens): relations recorded in PhosphoSitePlus

CRKL has its phosphorylation controlled by ABL1 [PMID 9053848, 9710592, 10608804, 15256422, 15268851, 15592455 and 20 more].
CRKL has its state changed by ABL1 [PMID 9053848, 9710592, 10608804, 15039284, 15256422, 15268851 and 22 more].